EC 6.5.1.1: DNA ligase (ATP) (BRENDA) (part 8 of 9)
Reaction: ATP + (deoxyribonucleotide)n-3'-hydroxyl + 5'-phospho-(deoxyribonucleotide)m = (deoxyribonucleotide)n+m + AMP + diphosphate

Protein in Methanocaldococcus jannaschii: lig (Q57635) [Wang 2013]
Substrates and products in Methanocaldococcus jannaschii: ATP + (deoxyribonucleotide)n + (deoxyribonucleotide)m -> AMP + diphosphate + (deoxyribonucleotide)n+m (ATP is the best nucleotide cofactor for Methanocaldococcus jannaschii DNA ligase. dATP also exhibits some activation on ligation. All other nucleotide cofactors, including NAD+, NADH, UTP, CTP, GTP, dTTP, dCTP, and dGTP, play no role in ligation by the enzyme) [Wang 2013]
Metals and ions in Methanocaldococcus jannaschii: Ca2+ (exhibits some activation on ligation) [Wang 2013]; Mg2+ (dependent on metal ions of Mg2+ and Mn2+. Ligation activity with a 2 to 25 mM concentration, optimal Mg2+ concentration is 10 mM) [Wang 2013]; Mn2+ (dependent on metal ions of Mg2+ and Mn2+) [Wang 2013]
Inhibitors (-) in Methanocaldococcus jannaschii: MgCl2 (50 mM) [Wang 2013]; the effects of mismatches on joining short oligonucleotides by Methanocaldococcus jannaschii DNA ligase are fully characterized. The mismatches at the first position 5' to the nick inhibits ligation more than those at the first position 3' to the nick. The mismatches at other positions 5' to the nick (3rd to 7th sites) exhibits less inhibition on ligation. However, the introduction of a C/C mismatch at the third position 5' to the nick completely inhibits the ligation of the terminal-mismatched nick of an oligonucleotide duplex by the DNA ligase [Wang 2013]; NaCl [Wang 2013]
pH optimum in Methanocaldococcus jannaschii: 7.5 (assay at) [Wang 2013]; 8.5 [Wang 2013]
Temperature optimum in Methanocaldococcus jannaschii: 50 °C (assay at) [Wang 2013]
Temperature range in Methanocaldococcus jannaschii: 37-60 °C (ligation activity at temperatures ranging from 37°C to 60°C) [Wang 2013]
Thermal stability in Methanocaldococcus jannaschii: 90 °C (20 min, about 20% loss of activity) [Wang 2013]
Names used in Methanocaldococcus jannaschii: MJ0171 (locus name) [Wang 2013]

Protein in Thermococcus sp. 1519: lig (C0LJI8) [Pezeshgi Modarres 2015]
Natural substrates and products in Thermococcus sp. 1519: ATP + (deoxyribonucleotide)n-3'-hydroxyl + 5'-phospho-(deoxyribonucleotide)m -> (deoxyribonucleotide)n+m + AMP + diphosphate [Pezeshgi Modarres 2015]; ATP + [DNA ligase]-L-lysine -> [DNA ligase]-N6-(5'-adenylyl)-L-lysine + diphosphate [Pezeshgi Modarres 2015]
Variants in Thermococcus sp. 1519: A287K (the mutant enzyme has a half-life time at 94°C of 20 min) [Pezeshgi Modarres 2015]; A387K (the mutant enzyme has a half-life time at 94°C of 15 min) [Pezeshgi Modarres 2015]; G304D (the mutant enzyme has a half-life time at 94°C of 25 min) [Pezeshgi Modarres 2015]; S364I (the mutant enzyme has a half-life time at 94°C of 20 min) [Pezeshgi Modarres 2015]
Subunits in Thermococcus sp. 1519: x * 63380, calculated from amino acid sequence [Pezeshgi Modarres 2015]
Thermal stability in Thermococcus sp. 1519: 94 °C (the unmodified enzyme loses half of its activity upon 8 min incubation at 94°C) [Pezeshgi Modarres 2015]
Cloning in Thermococcus sp. 1519: expressed in Escherichia coli Rosetta-gami (DE3) cells [Pezeshgi Modarres 2015]
Purification in Thermococcus sp. 1519: Ni-NTA resin column chromatography, and Superdex 200 gel filtration [Pezeshgi Modarres 2015]
Names used in Thermococcus sp. 1519: ATP-dependent DNA ligase [Pezeshgi Modarres 2015]; Lig [Pezeshgi Modarres 2015]

Protein in Aliivibrio salmonicida: studied in [Williamson 2016, Williamson 2014b]
Natural substrates and products in Aliivibrio salmonicida: ATP + (deoxyribonucleotide)n-3'-hydroxyl + 5'-phospho-(deoxyribonucleotide)m -> (deoxyribonucleotide)n+m + AMP + diphosphate [Williamson 2014b]; ATP + [DNA ligase]-L-lysine -> [DNA ligase]-N6-(5'-adenylyl)-L-lysine + diphosphate [Williamson 2014b]
Metals and ions in Aliivibrio salmonicida: Mg2+ (required) [Williamson 2014b]
Subunits in Aliivibrio salmonicida: x * 31696, quadrupole-time of flight liquid chromatography-mass spectrometry [Williamson 2014b]; x * 35900, full-length His6-tagged enzyme, calculated from amino acid sequence [Williamson 2014b]
Cloning in Aliivibrio salmonicida: expressed in Escherichia coli BL21 Star (DE3) pLysS cells [Williamson 2014b]
Purification in Aliivibrio salmonicida: His Trap column chromatography, Ni-IMAC column chromatography, and Superdex 200 gel filtration [Williamson 2014b]
Names used in Aliivibrio salmonicida: b-ADL [Williamson 2016]; bacterial ATP-dependent DNA ligase [Williamson 2016]; Lig E [Williamson 2016]; ATP-dependent DNA ligase [Williamson 2014b]; Vib-Lig [Williamson 2014b]

Protein in Xenopus laevis: studied in [Lindahl 1992, Tomkinson 1997, Hardy 1991]
Substrates and products in Xenopus laevis: ATP + (deoxyribonucleotide)n + (deoxyribonucleotide)m -> AMP + diphosphate + (deoxyribonucleotide)n+m (DNA ligase III: repairs single-strand breaks in DNA, but is unable to perform either blunt end ligation or AMP-dependent relaxation of supercoiled DNA. The enzyme can join both the oligo(dT)*poly(rA) and oligo(rA)*poly(dT) hybrid substrates) [Lindahl 1992]; ATP + (deoxyribonucleotide)n + (deoxyribonucleotide)m -> AMP + diphosphate + (deoxyribonucleotide)n+m (catalyzes blunt end ligation of DNA, cannot join an oligo(dT)*poly(rA) hybrid substrate) [Lindahl 1992]; ATP + (deoxyribonucleotide)n + (deoxyribonucleotide)m -> AMP + diphosphate + (deoxyribonucleotide)n+m [Tomkinson 1997, Hardy 1991]
Source tissue in Xenopus laevis: egg (10fold lower activity in adult tissues than in eggs) [Lindahl 1992]; egg (unfertilized, high activity of DNA ligase) [Lindahl 1992, Hardy 1991]; embryo [Lindahl 1992]; oocyte [Lindahl 1992]
Subunits in Xenopus laevis: x * 180000, SDS-PAGE [Hardy 1991]
Molecular weight in Xenopus laevis: 180000 Da [Lindahl 1992]; 180000 Da (x * 180000, SDS-PAGE) [Hardy 1991]
Purification in Xenopus laevis: DNA ligase II [Hardy 1991]

Protein in Haemophilus influenzae: studied in [Cheng 1997, Williamson 2016]
Reaction and mechanism in Haemophilus influenzae: ATP + (deoxyribonucleotide)n-3'-hydroxyl + 5'-phospho-(deoxyribonucleotide)m = (deoxyribonucleotide)n+m + AMP + diphosphate (initial step in DNA ligation is the formation of a covalent enzyme-adenylate intermediate) [Cheng 1997]
Substrates and products in Haemophilus influenzae: ATP + (deoxyribonucleotide)n + (deoxyribonucleotide)m -> AMP + diphosphate + (deoxyribonucleotide)n+m (efficient strand joining on a single nicked DNA) [Cheng 1997]
Metals and ions in Haemophilus influenzae: Mg2+ (Mn2+ is more effective than Mg2+ at 0.5-1 mM) [Cheng 1997]; Mg2+ (Mn2+ or Mn2+ required) [Cheng 1997]; Mn2+ (Mg2+ or Mn2+ required) [Cheng 1997]; Mn2+ (Mn2+ is more effective than Mg2+ at 0.5-1 mM) [Cheng 1997]
KM in Haemophilus influenzae: 0.0002-0.0015 mM for ATP (ATP) [Cheng 1997]
Cloning in Haemophilus influenzae: expression in Escherichia coli BL21 [Cheng 1997]
Names used in Haemophilus influenzae: b-ADL [Williamson 2016]; bacterial ATP-dependent DNA ligase [Williamson 2016]; Lig E [Williamson 2016]

Protein in Coprinopsis cinerea: studied in [Matsuda 1996]
Substrates and products in Coprinopsis cinerea: ATP + (deoxyribonucleotide)n + (deoxyribonucleotide)m -> AMP + diphosphate + (deoxyribonucleotide)n+m (capable of joining (dT)20*(rA)n and (rA)12-18*(dT)n as well as (dT)20*(dA)n, ligation of blunt-ended DNA in the presence of polyethylene glycol 6000) [Matsuda 1996]; ATP + (dT)20 -> AMP + diphosphate + ? [Matsuda 1996]
Metals and ions in Coprinopsis cinerea: Mg2+ (required) [Matsuda 1996]
Inhibitors (-) in Coprinopsis cinerea: p-chloromercuribenzoate [Matsuda 1996]
KM in Coprinopsis cinerea: 0.00009 mM for (dT)20 (hybridized with (dA)) [Matsuda 1996]; 0.0015 mM for ATP [Matsuda 1996]
Source tissue in Coprinopsis cinerea: mycelium (mitotic cell) [Matsuda 1996]; pachytene cell [Matsuda 1996]
Subunits in Coprinopsis cinerea: monomer (1 * 88000, SDS-PAGE) [Matsuda 1996]
Molecular weight in Coprinopsis cinerea: 88000 Da (1 * 88000, SDS-PAGE) [Matsuda 1996]; 90000 Da (gel filtration) [Matsuda 1996]

Protein in Lymantria dispar multiple nucleopolyhedrovirus: LIG (Q9YMV2) (most probably a type III DNA ligase) [Pearson 1998]; studied in [Yutin 2009]
Natural substrates and products in Lymantria dispar multiple nucleopolyhedrovirus: ATP + (deoxyribonucleotide)n + (deoxyribonucleotide)m -> AMP + diphosphate + (deoxyribonucleotide)m+n [Pearson 1998]; ATP + (deoxyribonucleotide)n + (deoxyribonucleotide)m -> AMP + diphosphate + (deoxyribonucleotide)n+m [Yutin 2009]
Substrates and products in Lymantria dispar multiple nucleopolyhedrovirus: ATP + (deoxyribonucleotide)n + (deoxyribonucleotide)m -> AMP + diphosphate + (deoxyribonucleotide)m+n (DNA ligase is able to ligate a double stranded synthetic DNA substrate containing a single nick and inefficiently ligates a 1-nucleotide gap but does not ligate a 2 nucleotide gap, it is able to ligate short complementary overhangs but not blunt-ended double-stranded DNA) [Pearson 1998]
Cofactors in Lymantria dispar multiple nucleopolyhedrovirus: ATP [Yutin 2009]
Subunits in Lymantria dispar multiple nucleopolyhedrovirus: x * 62000, SDS-PAGE [Pearson 1998]
Molecular weight in Lymantria dispar multiple nucleopolyhedrovirus: 62000 Da (x * 62000, SDS-PAGE) [Pearson 1998]
Cloning in Lymantria dispar multiple nucleopolyhedrovirus: in vitro transcription/translation, expression in Escherichia coli [Pearson 1998]
Purification in Lymantria dispar multiple nucleopolyhedrovirus: recombinant his-tagged DNA ligase [Pearson 1998]
Names used in Lymantria dispar multiple nucleopolyhedrovirus: LdMNPV DNA ligase [Pearson 1998]; ATP-dependent DNA ligase [Yutin 2009]

Protein in Sulfurisphaera tokodaii: lig (Q976G4) [Lu 2008]
Substrates and products in Sulfurisphaera tokodaii: ATP + DNA substrate S4 -> AMP + diphosphate + ? [Lu 2008]
Cofactors in Sulfurisphaera tokodaii: ATP [Lu 2008]
Metals and ions in Sulfurisphaera tokodaii: Mg2+ [Lu 2008]
Inhibitors (-) in Sulfurisphaera tokodaii: EDTA [Lu 2008]; PCNA (inhibition of the DNA ligase I activity by proliferating cell nuclear antigen, PCNA, complexes StoPCNA. StoPCNA1 and StoPCNA3, overview) [Lu 2008]
pH optimum in Sulfurisphaera tokodaii: 8 (assay at) [Lu 2008]
Temperature optimum in Sulfurisphaera tokodaii: 60 °C (assay at) [Lu 2008]
Organic solvents in Sulfurisphaera tokodaii: formamide (inactivation at about 50%) [Lu 2008]
Cloning in Sulfurisphaera tokodaii: expression of His-tagged DNA ligase I in Escherichia coli strain BL21(DE3) [Lu 2008]
Purification in Sulfurisphaera tokodaii: recombinant His-tagged DNA ligase I from Escherichia coli strain BL21(DE3) by nickel affinity chromatography and gel filtration [Lu 2008]
Names used in Sulfurisphaera tokodaii: DNA ligase I [Lu 2008]

Protein in Hemicentrotus pulcherrimus: studied in [Oishi 1984]
Substrates and products in Hemicentrotus pulcherrimus: ATP + (deoxyribonucleotide)n + (deoxyribonucleotide)m -> AMP + diphosphate + (deoxyribonucleotide)n+m [Oishi 1984]; dATP + (deoxyribonucleotide)n + (deoxyribonucleotide)m -> dAMP + diphosphate + (deoxyribonucleotide)n+m [Oishi 1984]
Metals and ions in Hemicentrotus pulcherrimus: Mg2+ (Km: 2.7 mM) [Oishi 1984]; Mg2+ (Mn2+ or Mn2+ required) [Oishi 1984]; Mn2+ (Mg2+ or Mn2+ required) [Oishi 1984]; Mn2+ (Km: 0.3 mM) [Oishi 1984]
Inhibitors (-) in Hemicentrotus pulcherrimus: NEM (concentrations higher than 1 mM) [Oishi 1984]
KM in Hemicentrotus pulcherrimus: 0.004 mM for dATP (ATP) [Oishi 1984]
Molecular weight in Hemicentrotus pulcherrimus: 80000 Da (gel filtration) [Oishi 1984]
pH optimum in Hemicentrotus pulcherrimus: 7.5 [Oishi 1984]

Protein in uncultured archaeon: acidophilic archaebacterium JP2 from geothermally active sites in Papua New Guinea [Lan 2006]
Substrates and products in uncultured archaeon: ATP + (deoxyribonucleotide)n + (deoxyribonucleotide)m -> AMP + diphosphate + (deoxyribonucleotide)n+m (the donor strans is 42 bp (5'TCCGCGGATCCTGAGGTGAAATGTAAATGAAAAAGCCTGAAC3'), acceptor strand is 38 bp (5'CGTCGAGCAGCGAACCTACTGCGTGGCTTCCGGAGCTA3'), and the complement array stran is 80 bp (5'GTTCAGGCTTTTTCATTTACATTTCACCTCAGGATCCGCGGATAGCTCCGGAAGCCACGCAGTAGGTTCGCTGCTCGACG3')) [Lan 2006]
Metals and ions in uncultured archaeon: Mn2+ (the enzyme is most active when Mn2+ is present as divalent metal cofactor rather than Mg2+ and Ca2+ etc.) [Lan 2006]
pH optimum in uncultured archaeon: 7.4 (assay at) [Lan 2006]
Temperature optimum in uncultured archaeon: 50-80 °C (the enzyme displayed relative high activity) [Lan 2006]; 65 °C (assay at) [Lan 2006]
Thermal stability in uncultured archaeon: 80 °C (5 h, about 5% loss of activity, lysate of cell harbouring with recombinant JP2 ligase gene) [Lan 2006]; 85 °C (5 h, about 10% loss of activity, lysate of cell harbouring with recombinant JP2 ligase gene) [Lan 2006]; 90 °C (1 h, about 55% loss of activity, lysate of cell harbouring with recombinant JP2 ligase gene) [Lan 2006]; 95 °C (10 min, about 80% loss of activity, lysate of cell harbouring with recombinant JP2 ligase gene) [Lan 2006]
Names used in uncultured archaeon: ATP-dependent DNA ligase [Lan 2006]

Protein in African swine fever virus: expressed in Escherichia coli [Yanez 1993]; studied in [Lamarche 2005, Yutin 2009]
Natural substrates and products in African swine fever virus: ATP + (deoxyribonucleotide)n + (deoxyribonucleotide)m -> AMP + diphosphate + (deoxyribonucleotide)n+m [Yutin 2009]
Substrates and products in African swine fever virus: ATP + (deoxyribonucleotide)n + (deoxyribonucleotide)m -> AMP + diphosphate + (deoxyribonucleotide)n+m [Yanez 1993]; ATP + (deoxyribonucleotide)n + (deoxyribonucleotide)m -> AMP + diphosphate + (deoxyribonucleotide)m+n (DNA ligase of Africxan swine fever virus is the lowest-fidelity DNA ligase ever reported, capable of ligating a 3' C:T mismatched nick (where C and T are the templating and nascent nucleotides, respectively) more efficient than nicks containing Watson-Crick base pairs. The DNA ligase of African swine fever virus adenylates the 3'-amino-containing substrate extremely inefficiently, with reactions typically proceeding to only 5% completion) [Lamarche 2005]
Cofactors in African swine fever virus: ATP [Yutin 2009]
KM in African swine fever virus: KM-values as a function of 3'-base pair identity [Lamarche 2005]
kcat in African swine fever virus: turnover numbers as a function of 3'-base pair identity [Lamarche 2005]
Names used in African swine fever virus: DNA ligase [Lamarche 2005]; ATP-dependent DNA ligase [Yutin 2009]

Protein in Mycolicibacterium smegmatis: studied in [Gong 2005, Bhattarai 2014]
Natural substrates and products in Mycolicibacterium smegmatis: ATP + (deoxyribonucleotide)n + (deoxyribonucleotide)m -> AMP + diphosphate + (deoxyribonucleotide)m+n (template-dependent and template-independent polymerase functions. LigD directs an imprecise non-homologous end-joining pathway for repairing blunt double-strand breaks. Another ATP-dependent DNA ligase (LigC) provides backup mechanism for LigD-independent error-prone repair of blunt-end double-strand breaks) [Gong 2005]; ATP + (deoxyribonucleotide)n-3'-hydroxyl + 5'-phospho-(deoxyribonucleotide)m -> (deoxyribonucleotide)n+m + AMP + diphosphate [Bhattarai 2014]
Substrates and products in Mycolicibacterium smegmatis: ATP + (deoxyribonucleotide)n + (deoxyribonucleotide)m -> AMP + diphosphate + (deoxyribonucleotide)m+n (template-dependent and template-independent polymerase functions) [Gong 2005]
Function in Mycolicibacterium smegmatis: metabolism (the enzyme LigC1 can substitute for the LigD ligase in chromosomal nonhomologous end joining repair) [Bhattarai 2014]
Names used in Mycolicibacterium smegmatis: ATP-dependent DNA ligase [Gong 2005, Bhattarai 2014]; LigC [Gong 2005]; LigD [Gong 2005]; LigC1 [Bhattarai 2014]

Protein in Thermus aquaticus: studied in [Kim 2010]
Natural substrates and products in Thermus aquaticus: in the first, the ligase reacts with ATP to covalently modify an active site lysine residue with AMP. In the second step, the ligase transfers the AMP moiety to the 5' phosphate group of the substrate DNA strand. In the third step, the 3' hydroxyl group of the other strand reacts with the activated strand to give a native phosphodiester linkage with concomitant release of AMP [Kim 2010]
Substrates and products in Thermus aquaticus: adenosine 5'-[alpha-thio]-triphosphate + (deoxyribonucleotide)n + (deoxyribonucleotide)m -> ? (the reaction rate is slower relative to reactions that use ATP. With ATP-alphaS as the cofactor, the ligase displays a significantly higher selectivity for ternary substrates having matched base pairs at the nick site) [Kim 2010]; adenosine 5'-[beta,gamma-imido]-triphosphate + (deoxyribonucleotide)n + (deoxyribonucleotide)m -> ? (the ATP analogue has a different reactivity in the first reaction to adenylate the probe strand but the overall selectivity does not deviate from those observed when ATP is used) [Kim 2010]; adenosine 5'-[gamma-thio]-triphosphate + (deoxyribonucleotide)n + (deoxyribonucleotide)m -> ? (the ATP analogue has a different reactivity in the first reaction to adenylate the probe strand but the overall selectivity does not deviate from those observed when ATP is used) [Kim 2010]; AMP + (deoxyribonucleotide)n + (deoxyribonucleotide)m -> ? (the reaction rate is slower relative to reactions that use ATP) [Kim 2010]; ATP + (deoxyribonucleotide)n + (deoxyribonucleotide)m -> AMP + diphosphate + (deoxyribonucleotide)n+m [Kim 2010]
Cofactors in Thermus aquaticus: ATP [Kim 2010]
Names used in Thermus aquaticus: ATP-dependent DNA ligase [Kim 2010]

Protein in Bacillus subtilis: studied in [de Ory 2016]
Natural substrates and products in Bacillus subtilis: ATP + (deoxyribonucleotide)n-3'-hydroxyl + 5'-phospho-(deoxyribonucleotide)m -> (deoxyribonucleotide)n+m + AMP + diphosphate [de Ory 2016]; ATP + [DNA ligase]-L-lysine -> [DNA ligase]-N6-(5'-adenylyl)-L-lysine + diphosphate [de Ory 2016]
Substrates and products in Bacillus subtilis: the enzyme also has an intrinsic 5'-2-deoxyribose-5-phosphate lyase activity located at the N-terminal ligase domain that in coordination with the polymerization and ligase activities allows efficient repairing of 2'-deoxyuridine-containing DNA in an in vitro reconstituted base excision repair reaction [de Ory 2016]
Cloning in Bacillus subtilis: expressed in Escherichia coli BL21(DE3) cells [de Ory 2016]
Purification in Bacillus subtilis: Ni-NTA column chromatography [de Ory 2016]
Names used in Bacillus subtilis: ATP-dependent DNA ligase [de Ory 2016]; DNA repair ligase D [de Ory 2016]; LigD [de Ory 2016]

Protein in Ferroplasma acidarmanus: studied in [Jackson 2007]
Metals and ions in Ferroplasma acidarmanus: Mg2+ (efficient nick-joining is observed in the presence of Mg2+ and Mn2+) [Jackson 2007]; Mn2+ (efficient nick-joining is observed in the presence of Mg2+ and Mn2+) [Jackson 2007]
Subunits in Ferroplasma acidarmanus: x * 67800, calculation from sequence [Jackson 2007]
Molecular weight in Ferroplasma acidarmanus: 67800 Da (x * 67800, calculation from sequence) [Jackson 2007]
pH optimum in Ferroplasma acidarmanus: 6-7 (nick-joining) [Jackson 2007]
Cloning in Ferroplasma acidarmanus: gene sequence encoding FaLig is cloned into a bacterial expression vector harbouring an upstream His-tag to aid purification and expressed in Escherichia coli [Jackson 2007]

Protein in Pyricularia grisea: MGLIG4 (B6ZH51) (strains Guy11 and P2) [Kito 2008]
Substrates and products in Pyricularia grisea: ATP + (deoxyribonucleotide)n + (deoxyribonucleotide)m -> AMP + diphosphate + (deoxyribonucleotide)m+n [Kito 2008]
Cofactors in Pyricularia grisea: ATP [Kito 2008]
Inhibitors (-) in Pyricularia grisea: camptothecin [Kito 2008]
Variants in Pyricularia grisea: mutants (mglig4) show no defects in asexual or sexual growth, and are fully pathogenic, compared to the wild type enzyme, mglig4 exhibits weak sensitivity to a DNA-damaging agent camptothecin, non-homologous integration of DNA is frequently observed in mglig4 transformants [Kito 2008]
Names used in Pyricularia grisea: DNA ligase [Kito 2008]; Lig4 (Lig4 is involved in, but not essential for, the non-homologous end-joining system in Magnaporthe grisea) [Kito 2008]

Protein in Archaeoglobus fulgidus: lig (O29632) [Kim 2009]
Natural substrates and products in Archaeoglobus fulgidus: ATP + (deoxyribonucleotide)n + (deoxyribonucleotide)m -> AMP + diphosphate + (deoxyribonucleotide)n+m [Kim 2009]
Cofactors in Archaeoglobus fulgidus: ATP [Kim 2009]
Crystal structure in Archaeoglobus fulgidus: ATP-dependent DNA ligase in the DNA-unbound unadenylated state, hanging drop vapor diffusion method, using 100 mM Tris-HCl pH 9.0, 0.4 M sodium dihydrogen phosphate, 1.2 M dipotassium hydrogen phosphate, and 10 mM magnesium chloride, at 4°C [Kim 2009]
Cloning in Archaeoglobus fulgidus: expressed in Escherichia coli Rosetta2(DE3)pLysS cells [Kim 2009]
Purification in Archaeoglobus fulgidus: Ni-NTA agarose column chromatography, Source 15Q ion-exchange column chromatography, and Superdex-200 gel filtration [Kim 2009]
Names used in Archaeoglobus fulgidus: ATP-dependent DNA ligase [Kim 2009]

Protein in Prochlorococcus marinus: studied in [Yutin 2009, Williamson 2016]
Natural substrates and products in Prochlorococcus marinus: ATP + (deoxyribonucleotide)n + (deoxyribonucleotide)m -> AMP + diphosphate + (deoxyribonucleotide)n+m [Yutin 2009]
Cofactors in Prochlorococcus marinus: ATP [Yutin 2009]
Names used in Prochlorococcus marinus: ATP-dependent DNA ligase [Yutin 2009]; b-ADL [Williamson 2016]; bacterial ATP-dependent DNA ligase [Williamson 2016]; Lig E [Williamson 2016]

Protein in Schizosaccharomyces pombe: studied in [Lindahl 1992, Tomkinson 1997, Lasko 1990a, Engler 1982]
Substrates and products in Schizosaccharomyces pombe: ATP + (deoxyribonucleotide)n + (deoxyribonucleotide)m -> AMP + diphosphate + (deoxyribonucleotide)n+m (DNA ligase III: repairs single-strand breaks in DNA, but is unable to perform either blunt end ligation or AMP-dependent relaxation of supercoiled DNA. The enzyme can join both the oligo(dT)*poly(rA) and oligo(rA)*poly(dT) hybrid substrates) [Lindahl 1992]; ATP + (deoxyribonucleotide)n + (deoxyribonucleotide)m -> AMP + diphosphate + (deoxyribonucleotide)n+m [Tomkinson 1997, Engler 1982]; ATP + (deoxyribonucleotide)n + (deoxyribonucleotide)m -> AMP + diphosphate + (deoxyribonucleotide)n+m (inability to ligate oligo(dT)*poly(rA)) [Lasko 1990a]
Subunits in Schizosaccharomyces pombe: x * 86000, calculation from nucleotide sequence, SDS-PAGE [Lasko 1990a]
Molecular weight in Schizosaccharomyces pombe: 86000 Da (x * 86000, calculation from nucleotide sequence, SDS-PAGE) [Lasko 1990a]

Protein in Chlorocebus aethiops: studied in [Mezzina 1985]
Substrates and products in Chlorocebus aethiops: ATP + (deoxyribonucleotide)n + (deoxyribonucleotide)m -> AMP + diphosphate + (deoxyribonucleotide)n+m [Mezzina 1985]
Source tissue in Chlorocebus aethiops: CV-1 cell (infected with SV40 or treated with mitomycin C) [Mezzina 1985]
Thermal stability in Chlorocebus aethiops: 4 °C (14 days, autoproteolysis is observed) [Mezzina 1985]; 37 °C (24 h, autoproteolysis is observed) [Mezzina 1985]
Storage in Chlorocebus aethiops: -80°C, stable [Mezzina 1985]

Protein in Agrobacterium tumefaciens: studied in [Zhu 2007]
Natural substrates and products in Agrobacterium tumefaciens: ATP + (deoxyribonucleotide)n + (deoxyribonucleotide)m -> AMP + diphosphate + (deoxyribonucleotide)n+m (Agrobacterium LigD1 is composed of a central ligase domain fused to a C-terminal polymerase-like (POL) domain and an N-terminal 3'-phosphoesterase (PE) module. The LigD1 protein seals DNA nicks, albeit inefficiently. The LigD1 POL domain has no detectable polymerase activity. The PE domain catalyzes metal-dependent phosphodiesterase and phosphomonoesterase reactions at a primer-template with a 3'-terminal diribonucleotide to yield a primertemplate with a monoribonucleotide 3'-OH end. The PE domain also has a 3'-phosphatase activity on an all-DNA primer-template that yields a 3'-OH DNA end) [Zhu 2007]; ATP + (deoxyribonucleotide)n + (deoxyribonucleotide)m -> AMP + diphosphate + (deoxyribonucleotide)n+m (Agrobacterium LigD2 is composed of a central ligase domain fused to a C-terminal polymerase-like (POL) domain and an N-terminal 3'-phosphoesterase (PE) module. The LigD1 protein seals DNA nicks, albeit inefficiently. The LigD2 POL domain adds ribonucleotides or deoxyribonucleotides to a DNA primer-template, with rNTPs being the preferred substrates. The PE domain catalyzes metal-dependent phosphodiesterase and phosphomonoesterase reactions at a primer-template with a 3'-terminal diribonucleotide to yield a primer-template with a monoribonucleotide 3'-OH end. The PE domain also has a 3'-phosphatase activity on an all-DNA primer-template that yields a 3'-OH DNA end) [Zhu 2007]
Subunits in Agrobacterium tumefaciens: AtuLigD1 consists of a central ATP-dependent ligase domain fused to an N-terminal phosphoesterase module and a C-terminal polymerase-like domain [Zhu 2007]
Names used in Agrobacterium tumefaciens: AtuLigD1 [Zhu 2007]; AtuLigD2 [Zhu 2007]

Protein in Pyrococcus abyssi: lig (P0CL74) [Oscorbin 2015]
Thermal stability in Pyrococcus abyssi: 95 °C (15 min, inactivated) [Oscorbin 2015]
Stability in Pyrococcus abyssi: complexes of the enzyme variants with either double- and single-stranded DNA fragments are less stable than the native DNA ligase [Oscorbin 2015]
Cloning in Pyrococcus abyssi: cloned into two expression vectors. The resulting 6His-tagged proteins are overexpressed in Escherichia coli XL-10-Gold or BL-21 (DE3) [Oscorbin 2015]
Application in Pyrococcus abyssi: molecular biology (inclusion of the C-terminally 6His-tagged PabDBD in the reaction mixture during long-range polymerase chain reaction (PCR) increases the efficacy of amplification and eliminates the inhibitory effect of heparin) [Oscorbin 2015]
Names used in Pyrococcus abyssi: PabDBD [Oscorbin 2015]

Protein in Cricetulus griseus: studied in [Audebert 2004]
Natural substrates and products in Cricetulus griseus: ATP + (deoxyribonucleotide)n + (deoxyribonucleotide)m -> AMP + diphosphate + (deoxyribonucleotide)n+m (poly(ADP-ribose) polymerase-1 and XRCC1/DNA ligase III are involved in an alternative route for DNA double-strand breaks rejoining) [Audebert 2004]
Source tissue in Cricetulus griseus: CHO-AA8 cell [Audebert 2004]; CHO-EM9 cell [Audebert 2004]
Names used in Cricetulus griseus: XRCC1/DNA ligase III [Audebert 2004]

References:
[Lindahl 1992] Lindahl, T.; Barnes, D.E. Mammalian DNA ligases (1992), Annu. Rev. Biochem., 61, 251-281.
[Tomkinson 1997] Tomkinson, A.E.; Levin, D.S. Mammalian DNA ligases (1997), BioEssays, 19, 893-901.
[Lasko 1990a] Lasko, D.D.; Tomkinson, A.E.; Lindahl, T. Eukaryotic DNA ligases (1990), Mutat. Res., 236, 277-287.
[Engler 1982] Engler, M.J.; Richardson, C.C. DNA ligases (1982), The Enzymes, 3rd Ed. (Boyer, P. D. , ed. ), 15, 3-29.
[Mezzina 1985] Mezzina, M.; Franchi, E.; Izzo, R.; Bertazzoni, U.; Rossignol, J.M.; Sarasin, A. Variation in DNA ligase structure during repair and replication processes in monkey kidney cells (1985), Biochem. Biophys. Res. Commun., 132, 857-863.
[Oishi 1984] Oishi, N.; Shimada, H. Purification and properties of a DNA ligase from sea urchin embryos (1984), J. Biochem., 95, 1187-1192.
[Cheng 1997] Cheng, C.; Shuman, S. Characterization of an ATP-dependent DNA ligase encoded by Haemophilus influenzae (1997), Nucleic Acids Res., 25, 1369-1374.
[Matsuda 1996] Matsuda, S.; Sakaguchi, K.; Tsukada, K.; Teraoka, H. Characterization of DNA ligase from the fungus Coprinus cinereus (1996), Eur. J. Biochem., 237, 691-697.
[Yanez 1993] Yanez, R.J.; Vinuela, E. African swine fever virus encodes a DNA ligase (1993), Virology, 193, 531-536.
[Hardy 1991] Hardy, S.; Aoufouchi, S.; Thiebaud, P.; Prigent, C. DNA ligase I from Xenopus leavis eggs (1991), Nucleic Acids Res., 19, 701-705.
[Pearson 1998] Pearson, M.N.; Rohrmann, G.F. Characterization of a baculovirus-encoded ATP-dependent DNA ligase (1998), J. Virol., 72, 9142-9149.
[Lamarche 2005] Lamarche, B.J.; Showalter, A.K.; Tsai, M.D. An error-prone viral DNA ligase (2005), Biochemistry, 44, 8408-8417.
[Audebert 2004] Audebert, M.; Salles, B.; Calsou, P. Involvement of poly(ADP-ribose) polymerase-1 and XRCC1/DNA ligase III in an alternative route for DNA double-strand breaks rejoining (2004), J. Biol. Chem., 279, 55117-55126.
[Gong 2005] Gong, C.; Bongiorno, P.; Martins, A.; Stephanou, N.C.; Zhu, H.; Shuman, S.; Glickman, M.S. Mechanism of nonhomologous end-joining in mycobacteria: a low-fidelity repair system driven by Ku, ligase D and ligase C (2005), Nat. Struct. Mol. Biol., 12, 304-312.
[Jackson 2007] Jackson, B.R.; Noble, C.; Lavesa-Curto, M.; Bond, P.L.; Bowater, R.P. Characterization of an ATP-dependent DNA ligase from the acidophilic archaeon "Ferroplasma acidarmanus" Fer1 (2007), Extremophiles, 11, 315-327.
[Zhu 2007] Zhu, H.; Shuman, S. Characterization of Agrobacterium tumefaciens DNA ligases C and D (2007), Nucleic Acids Res., 35, 3631-3645.
[Lu 2008] Lu, S.; Li, Z; Wang, Z.; Ma, X.; Sheng, D.; Ni, J.; Shen, Y. Spatial subunit distribution and in vitro functions of the novel trimeric PCNA complex from Sulfolobus tokodaii (2008), Biochem. Biophys. Res. Commun., 376, 369-374.
[Kito 2008] Kito, H.; Fujikawa, T.; Moriwaki, A.; Tomono, A.; Izawa, M.; Kamakura, T.; Ohashi, M.; Sato, H.; Abe, K.; Nishimura, M. MgLig4, a homolog of Neurospora crassa Mus-53 (DNA ligase IV), is involved in, but not essential for, non-homologous end-joining events in Magnaporthe grisea (2008), Fungal Genet. Biol., 45, 1543-1551.
[Kim 2009] Kim, D.J.; Kim, O.; Kim, H.W.; Kim, H.S.; Lee, S.J.; Suh, S.W. ATP-dependent DNA ligase from Archaeoglobus fulgidus displays a tightly closed conformation (2009), Acta Crystallogr. Sect. F, 65, 544-550.
[Yutin 2009] Yutin, N.; Koonin, E.V. Evolution of DNA ligases of nucleo-cytoplasmic large DNA viruses of eukaryotes: a case of hidden complexity (2009), Biol. Direct, 4, 51.
[Kim 2010] Kim, J.; Mrksich, M. Profiling the selectivity of DNA ligases in an array format with mass spectrometry (2010), Nucleic Acids Res., 38, e2.
[Lan 2006] Lan, H.-Y.; Liu, C.; Hendry, P. Biochemical and enzymatic characterization of a thermostable DNA ligase encoded by thermophilic acidophilic archaebacterium strain JP2 (2006), Prog. Biochem. Biophys., 33, 881-889.
[Wang 2013] Wang, Y.; Xie, J.J.; Han, Z.; Liu, J.H.; Liu, X.P. Expression, purification and biochemical characterization of Methanocaldococcus jannaschii DNA ligase (2013), Protein Expr. Purif., 87, 79-86.
[Oscorbin 2015] Oscorbin, I.P.; Boyarskikh, U.A.; Zakabunin, A.I.; Khrapov, E.A.; Filipenko, M.L. DNA-binding domain of DNA ligase from the thermophilic archaeon Pyrococcus abyssi: improving long-range PCR and neutralization of heparin's inhibitory effect (2015), Appl. Biochem. Biotechnol., 176, 1859-1869.
[Pezeshgi Modarres 2015] Pezeshgi Modarres, H.; Dorokhov, B.; Popov, V.; Ravin, N.; Skryabin, K.; Dal Peraro, M. Understanding and engineering thermostability in DNA ligase from Thermococcus sp. 1519 (2015), Biochemistry, 54, 3076-3085 .
[Bhattarai 2014] Bhattarai, H.; Gupta, R.; Glickman, M.S. DNA ligase C1 mediates the LigD-independent nonhomologous end-joining pathway of Mycobacterium smegmatis (2014), J. Bacteriol., 196, 3366-3376 .
[Williamson 2016] Williamson, A.; Hjerde, E.; Kahlke, T. Analysis of the distribution and evolution of the ATP-dependent DNA ligases of bacteria delineates a distinct phylogenetic group Lig E (2016), Mol. Microbiol., 99, 274-290 .
[de Ory 2016] de Ory, A.; Nagler, K.; Carrasco, B.; Raguse, M.; Zafra, O.; Moeller, R.; de Vega, M. Identification of a conserved 5'-dRP lyase activity in bacterial DNA repair ligase D and its potential role in base excision repair (2016), Nucleic Acids Res., 44, 1833-1844 .
[Williamson 2014b] Williamson, A.; Pedersen, H. Recombinant expression and purification of an ATP-dependent DNA ligase from Aliivibrio salmonicida (2014), Protein Expr. Purif., 97, 29-36 .